tRNA/rRNA methyltransferase
KEGG ortholog K02533
Symbol: lasT
EC: 2.1.1.-

[Functional classification]
- KEGG Orthology (KO) > Brite Hierarchies > Protein families: genetic information processing > Transfer RNA biogenesis
- Transfer RNA biogenesis > Prokaryotic type > tRNA modification factors > Methyltransferases

[Genes in model organisms]
- Escherichia coli K-12 MG1655: yjtD
- Synechocystis sp. PCC 6803: slr0120

[Cross-references]
- COG: COG0565

[References]
- Tkaczuk KL et al. Structural and evolutionary bioinformatics of the SPOUT superfamily of methyltransferases. BMC Bioinformatics 8:73 (2007) PMID:17338813
- Compan I and Touati D. Anaerobic activation of arcA transcription in Escherichia coli: roles of Fnr and ArcA. Mol Microbiol 11:955-64 (1994) PMID:8022271
